MNXR118098: RXN-1346.c

Reaction: (E)-hex-2-enal = (3Z)-hexenal
Mass and charge balanced.
Compounds:
- (E)-hex-2-enal (MNXM1369480; chebi:28913), C6H10O, charge 0, SMILES CCC/C=C/C=O
- (3Z)-hexenal (MNXM734892; chebi:23292), C6H10O, charge 0, SMILES CC/C=C\CC=O

The same reaction in each source database:
- MetaCyc RXN-1346: (3Z)-hexenal => (E)-2-hexenal
- ModelSEED rxn23668 (RXN-1346.c): 3-Hexenal = Leaf aldehyde
